Target: CNKSR2
Organism: Homo sapiens
Identifier: Q8WXI2
Protein name: Connector enhancer of kinase suppressor of ras 2

Regulation collected from pathway and interaction resources:
1. Binding partners, no direction known: LRRC7 [DOMINO, HPRD, Lit-BM-17, SPIKE; PMID 12390249]

Intercellular roles and location: intracellular
SignaLink pathways: Receptor tyrosine kinase